Reaction: NeuAc-alpha2->3Gal-beta1->4GlcNAc(6-sulfate)-beta1->3Gal(6-sulfate)-beta1->4GlcNAc 6-sulfate + 3'-Phosphoadenylyl sulfate <-> NeuAc-alpha2->3Gal(6-sulfate)-beta1->4GlcNAc(6-sulfate)-beta1->3Gal(6-sulfate)-beta1->4GlcNAc 6-sulfate + Adenosine 3',5'-bisphosphate (SABIO-RK)

Homo sapiens: keratan sulfotransferase (EC 2.8.2.21).
  - NeuAc-alpha2->3Gal-beta1->4GlcNAc(6-sulfate)-beta1->3Gal(6-sulfate)-beta1->4GlcNAc 6-sulfate + 3'-Phosphoadenylyl sulfate => NeuAc-alpha2->3Gal(6-sulfate)-beta1->4GlcNAc(6-sulfate)-beta1->3Gal(6-sulfate)-beta1->4GlcNAc 6-sulfate + Adenosine 3',5'-bisphosphate; rate law Michaelis-Menten; recombinant; pH 6.4, 37 °C; Km(NeuAc-alpha2->3Gal-beta1->4GlcNAc(6-sulfate)-beta1->3Gal(6-sulfate)-beta1->4GlcNAc 6-sulfate) 0.00065 M, concentration(NeuAc-alpha2->3Gal-beta1->4GlcNAc(6-sulfate)-beta1->3Gal(6-sulfate)-beta1->4GlcNAc 6-sulfate) 0 to 0.0005 M, Vmax 3.333e-10 mol s^-1 g^-1, concentration(3'-Phosphoadenylyl sulfate) 1e-06 M